One subsystem of OptFlux repository model iCyh755, a genome-scale metabolic model of an organism that the file does not name: 4 reactions and 4 genes.
The model file names no subsystems; reactions are grouped by the subsystem or pathway that their identifiers have in BiGG, VMH, KEGG or MetaCyc, so a group may be only a fragment of its pathway.

1. myo-Inositol 4-phosphate phosphahydrolase, EC 3.1.3.25
   H2O + Inositol 4-phosphate -> H+ + Phosphate + L-Inositol  (cytosol)
   Genes: Cyan8802_0555 or Cyan8802_0597

2. myo-Inositol 1-phosphate phosphahydrolase, EC 3.1.3.25
   H2O + Inositol 1-phosphate <-> H+ + Phosphate + L-Inositol  (cytosol)
   Genes: Cyan8802_0555 or Cyan8802_0597

3. myo-Inositol-hexakisphosphate 3-phosphohydrolase, EC 3.1.3.8
   H2O + Phytate -> H+ + Phosphate + Inositol 1,2,4,5,6-pentakisphosphate  (cytosol)
   Genes: Cyan8802_1103

4. 2,4,6/3,5-Pentahydroxycyclohexanone hydro-lyase, EC 4.2.1.44
   2-Inosose -> H2O + DKDI  (cytosol)
   Genes: Cyan8802_2981

Genes: Cyan8802_0555, Cyan8802_0597, Cyan8802_1103, Cyan8802_2981

Subsystem: Inositol phosphate metabolism